Type: synthetic organic, approved drug

Targets:
1. GABAA receptor α1 subunit [GABRA1] (allosteric modulator, positive, non-selective; pKi 8.9; human; PMID 2551039)
2. GABAA receptor α2 subunit [GABRA2] (allosteric modulator, positive, non-selective; pKi 8.8; human; PMID 2551039)
3. GABAA receptor α3 subunit [GABRA3] (allosteric modulator, positive, non-selective; pKi 8.7; human; PMID 2551039)

Ligand: clonazepam